Pathway: L-methionine biosynthesis via de novo pathway
Organism: Sulfurimonas autotrophica (strain ATCC BAA-671 / DSM 16294 / JCM 11897 / OK10)

Class: Amino-acid biosynthesis

Sub-pathway: O-acetyl-L-homoserine from L-homoserine
Step 1 of 1: Homoserine O-acetyltransferase, gene metXA (Saut_0857), UniProt E0UR96, EC 2.3.1.31
  L-homoserine + acetyl-CoA = O-acetyl-L-homoserine + CoA [RHEA:13701] PMID:28581482
  Location: Cytoplasm
  Evidence for the pathway: by sequence model
